EC 4.1.1.20, diaminopimelate decarboxylase (SABIO-RK enzyme)
Other names: meso-2,6-diaminoheptanedioate carboxy-lyase (L-lysine-forming); diaminopimelic acid decarboxylase; meso-diaminopimelate decarboxylase; DAP-decarboxylase; meso-2,6-diaminoheptanedioate carboxy-lyase
Class: Lyases > Carbon-carbon lyases > carboxy-lyases

Reactions measured:
- meso-2,6-Diaminoheptanedioate <-> L-Lysine + CO2